Organism: Rickettsia rickettsii (strain Sheila Smith)

Member: Elongation factor P, gene efp (A1G_01845), UniProt A8GRA8
  Location: Cytoplasm
  Function: Involved in peptide bond synthesis. Stimulates efficient translation and peptide-bond synthesis on native or reconstituted 70S ribosomes in vitro. Probably functions indirectly by altering the affinity of the ribosome for aminoacyl-tRNA, thus increasing their reactivity as acceptors for peptidyl transferase.
  Evidence for the pathway: by sequence model

Pathway: polypeptide chain elongation (protein biosynthesis) in Rickettsia rickettsii (strain Sheila Smith).
